IMP biosynthesis via de novo pathway in Rhizobium johnstonii (strain DSM 114642 / LMG 32736 / 3841) (Rhizobium leguminosarum bv. viciae)

Class: Purine metabolism

Sub-pathway: 5-amino-1-(5-phospho-D-ribosyl)imidazole from N(2)-formyl-N(1)-(5-phospho-D-ribosyl)glycinamide
Step 1 of 2: Phosphoribosylformylglycinamidine synthase subunit PurL, gene purL (RL2612), UniProt Q1MG23, EC 6.3.5.3
  N(2)-formyl-N(1)-(5-phospho-beta-D-ribosyl)glycinamide + L-glutamine + ATP + H2O = 2-formamido-N(1)-(5-O-phospho-beta-D-ribosyl)acetamidine + L-glutamate + ADP + phosphate + H(+) [RHEA:17129]
  Location: Cytoplasm
  Evidence for the pathway: by sequence model
Step 1 of 2: Phosphoribosylformylglycinamidine synthase subunit PurQ, gene purQ (RL2608), UniProt Q1MG27, EC 6.3.5.3, 3.5.1.2
  N(2)-formyl-N(1)-(5-phospho-beta-D-ribosyl)glycinamide + L-glutamine + ATP + H2O = 2-formamido-N(1)-(5-O-phospho-beta-D-ribosyl)acetamidine + L-glutamate + ADP + phosphate + H(+) [RHEA:17129]
  L-glutamine + H2O = L-glutamate + NH4(+) [RHEA:15889]
  Location: Cytoplasm
  Evidence for the pathway: by sequence model
Step 2 of 2: Phosphoribosylformylglycinamidine cyclo-ligase, gene purM (RL1596), UniProt Q1MIW9, EC 6.3.3.1
  2-formamido-N(1)-(5-O-phospho-beta-D-ribosyl)acetamidine + ATP = 5-amino-1-(5-phospho-beta-D-ribosyl)imidazole + ADP + phosphate + H(+) [RHEA:23032]
  Location: Cytoplasm
  Evidence for the pathway: by sequence model

Sub-pathway: 5-formamido-1-(5-phospho-D-ribosyl)imidazole-4-carboxamide from 5-amino-1-(5-phospho-D-ribosyl)imidazole-4-carboxamide (10-formyl THF route)
Step 1 of 1: Bifunctional purine biosynthesis protein PurH, gene purH (RL4722), UniProt Q1MA35, EC 2.1.2.3, 3.5.4.10
  (6R)-10-formyltetrahydrofolate + 5-amino-1-(5-phospho-beta-D-ribosyl)imidazole-4-carboxamide = 5-formamido-1-(5-phospho-D-ribosyl)imidazole-4-carboxamide + (6S)-5,6,7,8-tetrahydrofolate [RHEA:22192]
  IMP + H2O = 5-formamido-1-(5-phospho-D-ribosyl)imidazole-4-carboxamide [RHEA:18445]
  Evidence for the pathway: by sequence model

Sub-pathway: IMP from 5-formamido-1-(5-phospho-D-ribosyl)imidazole-4-carboxamide
Step 1 of 1: Bifunctional purine biosynthesis protein PurH, gene purH (RL4722), UniProt Q1MA35, EC 2.1.2.3, 3.5.4.10
  (6R)-10-formyltetrahydrofolate + 5-amino-1-(5-phospho-beta-D-ribosyl)imidazole-4-carboxamide = 5-formamido-1-(5-phospho-D-ribosyl)imidazole-4-carboxamide + (6S)-5,6,7,8-tetrahydrofolate [RHEA:22192]
  IMP + H2O = 5-formamido-1-(5-phospho-D-ribosyl)imidazole-4-carboxamide [RHEA:18445]
  Evidence for the pathway: by sequence model
